OptFlux repository model iCAC490: Urea cycle and metabolism of amino groups
Organism: Clostridium acetobutylicum ATCC 824
8 reactions and 7 genes.

1. N2-Acetyl-L-ornithine:2-oxoglutarate aminotransferase, EC 2.6.1.11
   2-Oxoglutarate + N-Acetylornithine ⇌ L-Glutamate + 0.69 H+ + N-Acetyl-L-glutamate 5-semialdehyde  (cytoplasm)
   Genes: CAC2388

2. ATP:L-glutamate 5-phosphotransferase, EC 2.7.2.11
   ATP + L-Glutamate + 0.2 H+ ⇌ ADP + L-Glutamyl 5-phosphate  (cytoplasm)
   Genes: CAC3253

3. L-Glutamate-5-semialdehyde:NADP+ 5-oxidoreductase (phosphorylationg), EC 1.2.1.41
   NADP+ + Orthophosphate + L-Glutamate 5-semialdehyde ⇌ NADPH + 1.28 H+ + L-Glutamyl 5-phosphate  (cytoplasm)
   Genes: CAC3254

4. Acetyl-CoA:L-glutamate N-acetyltransferase, EC 2.3.1.1
   Acetyl-CoA + L-Glutamate ⇌ CoA + N-Acetyl-L-glutamate  (cytoplasm)
   Genes: CAC2391|CAC3020

5. N2-Acetyl-L-ornithine:L-glutamate N-acetyltransferase, EC 2.3.1.35
   L-Glutamate + 2.19 H+ + N-Acetylornithine ⇌ L-Ornithine + N-Acetyl-L-glutamate  (cytoplasm)
   Genes: CAC2391|CAC3020

6. flavan-3-ol:NADP+ oxidoreductase
   Pyruvate + L-Ornithine ⇌ L-Alanine + 2.86 H+ + L-Glutamate 5-semialdehyde  (cytoplasm)
   Genes: Unassigned

7. ATP:N-acetyl-L-glutamate 5-phosphotransferase, EC 2.7.2.8
   ATP + 0.19 H+ + N-Acetyl-L-glutamate ⇌ ADP + N-Acetyl-L-glutamate 5-phosphate  (cytoplasm)
   Genes: CAC2389

8. N-Acetyl-L-glutamate-5-semialdehyde:NADP+ 5-oxidoreductase, EC 1.2.1.38
   NADP+ + Orthophosphate + N-Acetyl-L-glutamate 5-semialdehyde ⇌ NADPH + 1.29 H+ + N-Acetyl-L-glutamate 5-phosphate  (cytoplasm)
   Genes: CAC2390

Genes: CAC3253, CAC2391|CAC3020, CAC2388, CAC2389, CAC3254, CAC2390, Unassigned